Non-coding RNA in GC
Advances in the role of exosomal non-coding RNA in the development, diagnosis, and treatment of gastric cancer (Review). Peng-Fei Gao, et al. Mol Clin Oncol. 2020 Aug;13(2):101-108. PMC7366241, Figure 1

Mechanisms of non-coding RNA in GC. Various mechanisms of non-coding RNA act on GC cells via exosomes. Related molecules are also described. miRNA, microRNA; GC, gastric cancer; CDH1, cadherin 1; ZEB1, zinc finger E-box binding homeobox 1; PTEN, phosphatase and tensin homolog; AIFM3, apoptosis-inducing factor mitochondria associated 3; RAS, rat sarcoma virus, here refers to oncogenes firstly discovered from rat sarcoma virus; HMGA2, high-mobility group AT-hook 2; NKD1, NKD inhibitor of WNT signaling pathway 1; DANCR, anti-differentiation antagonizing non-protein coding RNA; UFC1, ubiquitin-fold modifier conjugating enzyme 1; lncRNA, long non-coding RNA; circRNA, circular RNA.

Automatic matches of the figure's words to Homo sapiens gene names (unchecked): CDH1, PTEN, AIFM3, MIR1290, NKD1, HMGA2, DANCR, CTNNB1, GC, UFC1, LIN28B
